Organism: Homo sapiens
Modification: cleavage

Substrates and sites (the sources may list a subunit or partner of the modifying enzyme):
SERPINA1: Ala374 [HPRD; PMID 7523394]

Enzyme: MMP11
Protein name: Stromelysin-3